Organism: Homo sapiens
Source: HGNC, mainclass

Members (7):
- ADGRG1, ADGRG2, ADGRG3, ADGRG4, ADGRG5, ADGRG6, ADGRG7

Category: Adhesion G protein-coupled receptors, subfamily G